MTREX: pathway-derived functional interactions
Reactome functional interaction network. Organism: Homo sapiens.

- MTREX acts on [activation, catalysis, same complex, shared input] SNU13.
- MTREX acts on [activation, catalysis, same reaction] HEATR1, NOL11, NOL6, RRP36, RRP7A, UTP15, UTP18, UTP4, WDR43, WDR75.
- MTREX acts on [activation, catalysis] BMS1, DCAF13, DDX47, DDX49, DDX52, DHX37, EMG1, FBL, FCF1, IMP3, IMP4, KRR1, MPHOSPH10, NOC4L, NOP14, NOP56, NOP58, PDCD11, PWP2, RCL1, RPS14, RPS2, RPS6, RPS7, RPS9, RRP9, TBL3, UTP11, UTP14A, UTP20, UTP25, UTP3, UTP6, WDR3, WDR36, WDR46.
- MTREX acts on [activation, same complex, same reaction, shared input] C1D, MPHOSPH6.
- MTREX acts on [activation, same complex, shared input] EXOSC1, EXOSC2, EXOSC3, EXOSC4, EXOSC6, EXOSC7, EXOSC8, EXOSC9.
- MTREX acts on [activation] LAS1L, NOL9, PELP1, SENP3, TEX10, WDR18, XRN2.
- MTREX acts on [catalysis, same complex, shared input] ACIN1, AQR, BCAS2, BUD13, BUD31, CACTIN, CASC3, CCDC12, CDC5L, CRNKL1, CTNNBL1, CWC15, CWC22, CWC25, CWC27, DDX41, DHX16, DHX35, DHX38, DHX8, EIF4A3, FAM32A, FAM50A, GPATCH1, GPKOW, HSPA8, ISY1, MAGOH, MAGOHB, MFAP1, NSRP1, PLRG1, PNN, PPIE, PPIG, PPIL1, PPIL2, PPIL3, PPIL4, PPWD1, PRCC, PRKRIP1, PRPF18, PRPF19, PRPF38A, RBM22, RBM8A, RBMX2, RNF113A, RNPS1, SAP18, SDE2, SLU7, SNIP1, SNW1, STEEP1, SYF2, UBL5, UPF3B, WBP4, WDR70, XAB2, YJU2, ZMAT2, ZNF830.
- MTREX acts on [catalysis, shared input] C9ORF78, LENG1, NKAP.
- MTREX acts on and is acted on by [catalysis, same complex, shared input] PQBP1, WBP11.
- MTREX is functionally linked, without direction, to [same complex, same reaction, shared input] DIS3, EXOSC10, EXOSC5.
- MTREX is functionally linked, without direction, to [same complex, shared input] ALYREF, CDC40, CHERP, DDX23, DDX39B, DDX42, DDX46, DDX5, DHX15, DHX9, EFTUD2, FUS, GTF2F1, GTF2F2, H3-3A, H3C1, H3C15, H4C1, HNRNPA1, HNRNPA2B1, HNRNPA3, HNRNPC, HNRNPD, HNRNPF, HNRNPH1, HNRNPH2, HNRNPK, HNRNPL, HNRNPM, HNRNPR, HNRNPU, IK, LSM2, LSM3, LSM4, LSM5, LSM6, LSM7, LSM8, MPHOSPH8, NCBP1, NCBP2, PABPN1, PAPOLG, PCBP1, PCBP2, PHF5A, POLR2A, POLR2B, POLR2C, POLR2D, POLR2E, POLR2F, POLR2G, POLR2H, POLR2I, POLR2J, POLR2K, POLR2L, PPHLN1, PPIH, PRP4K, PRPF3, PRPF31, PRPF4, PRPF40A, PRPF6, PRPF8, PTBP1, PUF60, RBM10, RBM17, RBM25, RBM26, RBM27, RBM39, RBM42, RBM5, RBMX, SART1, SF3A1, SF3A2, SF3A3, SF3B1, SF3B2, SF3B3, SF3B4, SF3B5, SF3B6, SMNDC1, SMU1, SNRNP200, SNRNP27, SNRNP40, SNRNP70, SNRPA, SNRPA1, SNRPB, SNRPB2, SNRPC, SNRPD1, SNRPD2, SNRPD3, SNRPE, SNRPF, SNRPG, SNRPN, SRRM1, SRRM2, SRRT, SRSF1, SRSF10, SRSF11, SRSF12, SRSF2, SRSF3, SRSF4, SRSF5, SRSF6, SRSF7, SRSF8, SRSF9, TASOR, TCERG1, TRA2B, TXNL4A, U2AF1, U2AF1L4, U2AF2, U2SURP, USP39, YBX1, YTHDC1, YTHDC2, ZC3H18, ZC3H3, ZC3H4, ZFC3H1.
- MTREX is functionally linked, without direction, to [same complex] RBM7, TENT4A, TENT4B, ZCCHC7, ZCCHC8.
- MTREX is functionally linked, without direction, to [same reaction] ERI1, ISG20L2, NCL.
- MTREX is functionally linked, without direction, to [shared input] CCAR1, DNAJC8, HTATSF1, PPP1R8, SUGP1, WDR82.